Pathway: UMP biosynthesis via de novo pathway
Organism: Polynucleobacter asymbioticus (strain DSM 18221 / CIP 109841 / QLW-P1DMWA-1) (Polynucleobacter necessarius subsp. asymbioticus)

Class: Pyrimidine metabolism

Sub-pathway: (S)-dihydroorotate from bicarbonate
Step 1 of 3: Carbamoyl phosphate synthase small chain, gene carA (Pnuc_1019), UniProt A4SXM1, EC 6.3.5.5
  hydrogencarbonate + L-glutamine + 2 ATP + H2O = carbamoyl phosphate + L-glutamate + 2 ADP + phosphate + 2 H(+) [RHEA:18633]
  L-glutamine + H2O = L-glutamate + NH4(+) [RHEA:15889]
  Function: Small subunit of the glutamine-dependent carbamoyl phosphate synthetase (CPSase). CPSase catalyzes the formation of carbamoyl phosphate from the ammonia moiety of glutamine, carbonate, and phosphate donated by ATP, constituting the first step of 2 biosynthetic pathways, one leading to arginine and/or urea and the other to pyrimidine nucleotides. The small subunit (glutamine amidotransferase) binds and cleaves glutamine to supply the large subunit with the substrate ammonia.
  Evidence for the pathway: by sequence model
Step 2 of 3: Aspartate carbamoyltransferase catalytic subunit, gene pyrB (Pnuc_0246), UniProt A4SVF3, EC 2.1.3.2
  carbamoyl phosphate + L-aspartate = N-carbamoyl-L-aspartate + phosphate + H(+) [RHEA:20013]
  Evidence for the pathway: by sequence model

Sub-pathway: orotate from (S)-dihydroorotate (quinone route)
Step 1 of 1: Dihydroorotate dehydrogenase (quinone), gene pyrD (Pnuc_0741), UniProt A4SWU5, EC 1.3.5.2
  (S)-dihydroorotate + a quinone = orotate + a quinol [RHEA:30187]
  Cofactors: FMN
  Location: Cell membrane; Peripheral membrane protein
  Evidence for the pathway: by sequence model

Sub-pathway: UMP from orotate
Step 1 of 2: Orotate phosphoribosyltransferase, gene pyrE (Pnuc_2007), UniProt A4T0F4, EC 2.4.2.10
  orotidine 5'-phosphate + diphosphate = orotate + 5-phospho-alpha-D-ribose 1-diphosphate [RHEA:10380]
  Cofactors: Mg(2+)
  Evidence for the pathway: by sequence model
